ABA mediated signalling pathway during normal and stress conditions
Drought coping strategies in cotton: increased crop per drop. Abid Ullah, et al. Plant Biotechnol J. 2017 Mar;15(3):271-284. PMC5316925, F4

ABA mediated signalling pathway during normal and stress conditions. Under normal conditions, ABA content is low, and SnRK2 protein kinase activity is inhibited by PP2C phosphatases. Under drought stress, the cellular ABA level increases, and ABA then binds to PYR/PYL/RCARs, which in turn bind and inactivate PP2Cs. The SnRK2s autoactivate when they dissociate from PP2Cs. Activated SnRK2s phosphorylate downstream targets and trigger ABA‐induced physiological and molecular responses.
